Pathway figure: Main molecular pathways targeted by clinical trials in paediatric brain tumours
Paper: Challenges and Innovations in Paediatric Brain Tumour Treatments. Nadia Shah, et al. Pharmaceutics. 2025 Dec;17(12). PMC12737109, F4
Text mining of the figure suggests these Homo sapiens genes: CDK4, RB1, CDK6, MTOR, PTEN

Caption: Main molecular pathways targeted by clinical trials in paediatric brain tumours. (A) Diagram of the CDK4/6–RB pathway, showing its role in cell cycle progression, common mechanisms of deregulation in paediatric brain tumours (in red), and the points of inhibition by the CDK4/6 inhibitors Abemaciclib, Palbociclib, and Ribociclib. (B) Diagram of the PI3K/AKT/mTOR pathway, illustrating upstream and downstream signalling components, frequent alterations observed in paediatric brain tumours (in red), and the sites of action of main mTOR inhibitors used in analysed clinical trials. (C) Diagram of the MAPK/ERK signalling cascade, highlighting activation via growth factor receptors, recurrent aberrations in paediatric brain tumours (in red), and the inhibition points targeted by MEK and BRAF inhibitors
